Reaction class: N1a-N1b:*-C1c:C1b-C1b
KEGG reaction class RC00217 (atom-type changes at the reaction centre, the different atoms and the matched atoms)

[Substrate-product pairs]
- L-2,3-Diaminopropanoate / N-[(2S)-2-Amino-2-carboxyethyl]-L-glutamate
- beta-Alanine / beta-Alanopine
- Glycine / N-(Carboxymethyl)-D-alanine
- Protein lysine / Protein N6-(1-hydroxy-2-oxopropyl)-L-lysine
- L-Ornithine / N5-(L-1-Carboxyethyl)-L-ornithine
- L-Lysine / N6-(L-1,3-Dicarboxypropyl)-L-lysine
- Taurine / Tauropine

[Reactions]
- N-[(2S)-2-Amino-2-carboxyethyl]-L-glutamate + NAD+ + H2O <=> 2-Oxoglutarate + L-2,3-Diaminopropanoate + NADH + H+ (R11655)
- beta-Alanopine + NAD+ + H2O <=> beta-Alanine + Pyruvate + NADH + H+ (R00906)
- N-(Carboxymethyl)-D-alanine + NAD+ + H2O <=> Glycine + Pyruvate + NADH + H+ (R00368)
- Protein N6-(1-hydroxy-2-oxopropyl)-L-lysine + H2O <=> Protein lysine + Lactate (R11563)
- N5-(L-1-Carboxyethyl)-L-ornithine + NADP+ + H2O <=> L-Ornithine + Pyruvate + NADPH + H+ (R00666)
- N6-(L-1,3-Dicarboxypropyl)-L-lysine + NAD+ + H2O <=> L-Lysine + 2-Oxoglutarate + NADH + H+ (R00715)
- Tauropine + NAD+ + H2O <=> Taurine + Pyruvate + NADH + H+ (R01683)
- N6-(L-1,3-Dicarboxypropyl)-L-lysine + NADP+ + H2O <=> L-Lysine + 2-Oxoglutarate + NADPH + H+ (R00716)

[Pathways]
- Lysine biosynthesis (rn00300)
- Lysine degradation (rn00310)
- Biosynthesis of various siderophores (rn00975)
- Biosynthesis of various antibiotics (rn00998)
- Metabolic pathways (rn01100)
- Biosynthesis of secondary metabolites (rn01110)
- Biosynthesis of amino acids (rn01230)

[Orthologs]
- saccharopine dehydrogenase (NAD+, L-lysine forming) [EC:1.5.1.7] (K00290)
- alpha-aminoadipic semialdehyde synthase [EC:1.5.1.8 1.5.1.9] (K14157)
- N-[(2S)-2-amino-2-carboxyethyl]-L-glutamate dehydrogenase [EC:1.5.1.51] (K21721)
